Pathway: biotin biosynthesis
Organism: Burkholderia cenocepacia (strain ATCC BAA-245 / DSM 16553 / LMG 16656 / NCTC 13227 / J2315 / CF5610) (Burkholderia cepacia (strain J2315))

Class: Cofactor biosynthesis

Member: 8-amino-7-oxononanoate synthase, gene bioF (BceJ2315_06600), UniProt B4E9L6, EC 2.3.1.47
  6-carboxyhexanoyl-[ACP] + L-alanine + H(+) = (8S)-8-amino-7-oxononanoate + holo-[ACP] + CO2 [RHEA:42288]
  Cofactors: pyridoxal 5'-phosphate
  Function: Catalyzes the decarboxylative condensation of pimeloyl-[acyl-carrier protein] and L-alanine to produce 8-amino-7-oxononanoate (AON), [acyl-carrier protein], and carbon dioxide.
  Evidence for the pathway: by sequence model

Sub-pathway: biotin from 7,8-diaminononanoate
Step 1 of 2: ATP-dependent dethiobiotin synthetase BioD, gene bioD (BceJ2315_06590), UniProt B4E9L5, EC 6.3.3.3
  (7R,8S)-7,8-diammoniononanoate + CO2 + ATP = (4R,5S)-dethiobiotin + ADP + phosphate + 3 H(+) [RHEA:15805]
  Cofactors: Mg(2+)
  Location: Cytoplasm
  Evidence for the pathway: by sequence model
Step 2 of 2: Biotin synthase, gene bioB (BceJ2315_06580), UniProt B4E9L4, EC 2.8.1.6
  (4R,5S)-dethiobiotin + (sulfur carrier)-SH + 2 reduced [2Fe-2S]-[ferredoxin] + 2 S-adenosyl-L-methionine = (sulfur carrier)-H + biotin + 2 5'-deoxyadenosine + 2 L-methionine + 2 oxidized [2Fe-2S]-[ferredoxin] [RHEA:22060]
  Cofactors: [4Fe-4S] cluster, [2Fe-2S] cluster
  Evidence for the pathway: by sequence model
